Caption: Schematic summary of glucose uptake via GLUT1 and GLUT4 transporters and entry of glucose into the glycolytic pathway (purple arrows) leading to the generation of pyruvate. In heart failure, impaired entry of pyruvate into mitochondria or decreased mitochondrial pyruvate metabolism leads to accumulation of glycolytic intermediates and increased flux into accessory pathways (blue arrows) such as the polyol pathway, pentose phosphate pathway, hexosamine biosynthetic pathway, mannose and galactosamine synthetic pathways and one carbon metabolism pathways, products of which have been linked to the activation of signaling pathways that may contribute to left ventricular modelling. Regulatory steps in glycolysis that have been implicated in heart failure include phosphofructokinase (PFK), pyruvate kinase (PKM1), the mitochondrial pyruvate carrier (MPC) and pyruvate dehydrogenase (PDH). (Illustration credit: Ben Smith).
Paper: Cardiac Energy Metabolism in Heart Failure. Gary D. Lopaschuk, et al. Circ Res. ;128(10):1487-1513. PMC8136750, F4
Pathway figure: Pathways of non-oxidative glucose metabolism whose by-products contribute to cardiac remodeling
